Pathway figure: The role of FLASH in the CD95 signaling pathway
Paper: FLASH links the CD95 signaling pathway to the cell nucleus and nuclear bodies. Kristijana Milovic-Holm, et al. EMBO J. 2007 Jan 24;26(2):391-401. PMC1783462, F8
Text mining of the figure suggests these Homo sapiens genes: CASP3, CASP8AP2, CASP8, CASP12, CASP1, CASP2, CASP6, CASP5, CASP7, FADD, FAS, CASP4, SP100, CASP14, CASP9, CASP10

Caption: Model for the role of FLASH in the CD95 signaling pathway. In response to CD95 activation, DISC-activated caspase-8 triggers a feedforward loop triggering FLASH mobilization from nuclear bodies and its Crm1-dependent nucleo-cytoplasmic translocation. Cytoplasmic FLASH accumulates at the mitochondria, where it interacts with mitochondria-associated caspase-8, thereby regulating its proteolytic activation. CD95-induced FLASH translocation is blocked by FADD-DN expression, by caspase-8 inhibition through zIETD-fmk and by treatment with the nuclear export inhibitor leptomycin B (LMB). E1B19K inhibits CD95-induced caspase-8 activation through trapping FLASH and caspase-8 in a ternary complex at the mitochondria.
